# RND1
Organism: Homo sapiens
Identifier: Q92730
Protein name: Rho-related GTP-binding protein Rho6

Regulation collected from pathway and interaction resources:
GRB7 (Growth factor receptor-bound protein 7) activates RND1 [HPRD, Lit-BM-17, SIGNOR, SignaLink3; PMID 10664463, 23331499]
Signalling regulators without a cited paper, each inhibits RND1: RHO, RHOD [KEGG]
FOXP3 (Forkhead box protein P3) regulates transcription of RND1 [HTRIdb; PMID 20554955]
hsa-miR-199a-5p targets the mRNA of RND1 [miRTarBase; PMID 23201090]
Binding partners, no direction known: PDE6D [HINT, HPRD, InnateDB; PMID 11786539, 11980706]; PLXNA1 [HPRD, KEGG; PMID 11108845]; PLXNB1 [HINT, HPRD, IntAct, Lit-BM-17, SPIKE; PMID 12730235, 15297673, 25531777, 29040270, 14732713, 22807448, 17145710]; PLXNB2 [HINT, HPRD, KEGG; PMID 12730235, 29040270]; UBXN11 [HPRD, Lit-BM-17; PMID 11940653]

Intercellular roles and location: intracellular, plasma membrane
SignaLink pathways: Receptor tyrosine kinase